# Lanosterol Biosynthesis

LIPID MAPS lipid pathway, Mus musculus gene symbols.

Start: Acetyl-CoA (C23H38N7O17P3S), LMFA07050281, formed by Pdh
1. Acetyl-CoA => Acetoacetyl-CoA (C25H40N7O18P3S), LMFA07050030; enzyme: Acat1, Acat2
2. Acetoacetyl-CoA => (3S)-3-hydroxy-3-methylglutaryl-CoA [3S-hydroxy-3-methyl-5-carboxypentanoyl-CoA] (C27H44N7O20P3S), LMFA07050116; enzyme: Hmgcs1, Hmgcs2
3. (3S)-3-hydroxy-3-methylglutaryl-CoA => Mevalonic acid [3R-methyl-3,5-dihydroxy-pentanoic acid] (C6H12O4), LMFA01050352; enzyme: Hmgcr
4. Mevalonic acid => Mevalonate-P [3R-methyl-3-hydroxypentanoic acid 5-phosphate] (C6H13O7P), LMFA01050415; enzyme: Mvk
5. Mevalonate-P => Mevalonate-PP [3R-methyl-3-hydroxypentanoic acid 5-diphosphate] (C6H14O10P2), LMFA01050416; enzyme: Pmvk
6. Mevalonate-PP => Isopentenyl pyrophosphate [3-methylbut-3-enyl pyrophosphate] (C5H12O7P2), LMPR01010008; enzyme: Mvd
7. Isopentenyl pyrophosphate => Dimethylallyl pyrophosphate [3-methylbut-2-enyl pyrophosphate] (C5H12O7P2), LMPR01010001; enzyme: Idi1, Idi2
8. Dimethylallyl pyrophosphate => Geranyl diphosphate [Geranyl pyrophosphate] (C10H20O7P2), LMPR0102010001; enzyme: Fdps, Ggps1
9. Geranyl diphosphate => Farnesyl diphosphate [Farnesyl pyrophosphate] (C15H28O7P2), LMPR0103010002; enzyme: Fdps, Ggps1
10. Farnesyl diphosphate => Presqualene diphosphate (C30H52O7P2), LMPR0106010003; enzyme: Fdft1
11. Presqualene diphosphate => Squalene (C30H50), LMPR0106010002; enzyme: Fdft1
12. Squalene => 3S-squalene-2,3-epoxide [2,3S-epoxy-2,6,10,15,19,23-hexamethyltetracosa-6E,10E,14E,18E,22-pentaene] (C30H50O), LMPR0106010010; enzyme: Sqle
13. 3S-squalene-2,3-epoxide => Lanosterol [lanosta-8,24-dien-3β-ol] (C30H50O), LMST01010017; enzyme: Lss